Enzyme: cholesterol 25-monooxygenase
EC 1.14.99.38
Class: Oxidoreductases > Acting on paired donors, with incorporation or reduction of molecular oxygen > Miscellaneous
Systematic name: cholesterol,hydrogen-donor:oxygen oxidoreductase (25-hydroxylating)
Also called: cholesterol 25-hydroxylase (ambiguous)

Reaction:
- cholesterol + reduced acceptor + O2 = 25-hydroxycholesterol + acceptor + H2O

Reactions in KEGG:
- Cholesterol + Reduced acceptor + Oxygen <=> 25-Hydroxycholesterol + Acceptor + H2O (R07218)

Substrates:
- cholesterol; reduced acceptor; O2

Products:
- 25-hydroxycholesterol; acceptor; H2O

Pathways:
- Primary bile acid biosynthesis (map00120)

Comment:
- Unlike most other sterol hydroxylases, this enzyme is not a cytochrome P-450. Instead, it uses diiron cofactors to catalyse the hydroxylation of hydrophobic substrates [1]. The diiron cofactor can be either Fe-O-Fe or Fe-OH-Fe and is bound to the enzyme through interactions with clustered histidine or glutamate residues [4,5]. In cell cultures, this enzyme down-regulates cholesterol synthesis and the processing of sterol regulatory element binding proteins (SREBPs). cf. EC 1.17.99.10, cholesterol C-25 hydroxylase.

Orthologs:
- cholesterol 25-hydroxylase (CH25H, K10223): human CH25H

History:
- EC 1.14.99.38 created 2005, modified 2020

References:
- Lund EG et al. cDNA cloning of mouse and human cholesterol 25-hydroxylases, polytopic membrane proteins that synthesize a potent oxysterol regulator of lipid metabolism. J Biol Chem 273:34316-27 (1998) PMID:9852097
- Chen JJ et al. 25-hydroxycholesterol is produced by testicular macrophages during the early postnatal period and influences differentiation of Leydig cells in vitro. Biol Reprod 66:1336-41 (2002) PMID:11967195
- Lukyanenko Y et al. Testosterone regulates 25-hydroxycholesterol production in testicular macrophages. Biol Reprod 67:1435-8 (2002) PMID:12390873
- Fox BG et al. Resonance Raman evidence for an Fe-O-Fe center in stearoyl-ACP desaturase. Primary sequence identity with other diiron-oxo proteins. Biochemistry 33:12776-86 (1994) PMID:7947683
- Russell DW. The enzymes, regulation, and genetics of bile acid synthesis. Annu Rev Biochem 72:137-74 (2003) PMID:12543708
